DSPP
Organism: Homo sapiens
Identifier: Q9NZW4
Protein name: Dentin sialophosphoprotein

Regulation collected from pathway and interaction resources:
- Signalling regulators without a cited paper, each activates DSPP: BMP1, DEFB4B [Wang]
- RUNX2 (Runt-related transcription factor 2) induces transcription of DSPP [ExTRI, NTNU.Curated, TFactS; PMID 12489178, 15980071, 20843790, 21677079]
- DMTF1 (Cyclin-D-binding Myb-like transcription factor 1) induces transcription of DSPP [ExTRI, SIGNOR; PMID 16679514, 17196192, 23349460]
- DLX5 (Homeobox protein DLX-5) induces transcription of DSPP [ExTRI, TFactS; PMID 20843790, 23010719]
- KLF4 (Krueppel-like factor 4) induces transcription of DSPP [ExTRI, NTNU.Curated; PMID 23430263, 23558921]
- SMAD2 (SMAD family member 2) induces transcription of DSPP [ExTRI, NTNU.Curated, TFactS; PMID 12489180, 15353247]
- SMAD3 (SMAD family member 3) induces transcription of DSPP [ExTRI, GEREDB, NTNU.Curated, RegNetwork, TFactS, TRED, DoRothEA confidence D; PMID 12489180, 15353247]
- MSX2 (Homeobox protein MSX-2) represses transcription of DSPP [ExTRI, NTNU.Curated, TFactS; PMID 20843790]
- SMAD1 (SMAD family member 1) induces transcription of DSPP [TFactS; PMID 20843790]
- SMAD4 (SMAD family member 4) induces transcription of DSPP [TFactS; PMID 12489180]
- SMAD5 (SMAD family member 5) induces transcription of DSPP [TFactS; PMID 20843790]
- SP7 (Transcription factor Sp7) induces transcription of DSPP [ExTRI, NTNU.Curated; PMID 23430263]
- TWIST1 (Twist-related protein 1) induces transcription of DSPP [ExTRI, NTNU.Curated; PMID 21677079]
- hsa-miR-642a-5p targets the mRNA of DSPP [miRTarBase; PMID 32952566]
- hsa-miR-708 targets the mRNA of DSPP [miRTarBase; PMID 32952566]

Intercellular roles and location: ecm, extracellular, intracellular, ligand, secreted